Pathway figure: Proposed metabolic pathway of DCP in rodents
Paper: Formation of Epichlorohydrin, a Known Rodent Carcinogen, Following Oral Administration of 1,3-Dichloro-2-propanol in Rats. Suramya Waidyanatha, et al. Chem Res Toxicol. 2014 Oct 20;27(10):1787-1795. PMC4203385, F1

Caption: Proposed metabolic pathway of DCP in rodents. Adapted with permission from ref (). Copyright 2010 Office of Environmental Health Hazard Assessment (OEHHA).
